MNXR167409: reaction in the MetaNetX namespace

Reaction: 2-(9Z-octadecenoyl)-glycerol + (9Z,12Z)-octadecadienoyl-CoA = 1-(9Z,12Z)-octadecadienoyl-2-(9Z)-octadecenoyl-sn-glycerol + CoA
Mass and charge balanced.

The same reaction in each source database:
- Rhea 38083: 2-(9Z-octadecenoyl)-glycerol + (9Z,12Z)-octadecadienoyl-CoA = 1-(9Z,12Z)-octadecadienoyl-2-(9Z)-octadecenoyl-sn-glycerol + CoA
- Rhea 77291: 2-(9Z-octadecenoyl)-glycerol + (9Z,12Z)-octadecadienoyl-CoA = 1-(9Z,12Z-octadecadienoyl)-2-(9Z-octadecenoyl)-glycerol + CoA
